COG4
Organism: Homo sapiens

Complexes listed under this subunit:
1. COG4 x2 [PDB; PDB:3hr0]
2. COG2-COG3-COG4 subcomplex: COG2, COG3, COG4 [CORUM, Compleat; PMID 16020545]